MNXR118236: acetaldehyde dehydrogenase (acetylating)

Reaction: NADH (MNXM10) + 2-methylpropanoyl-CoA (MNXM1104531) + H(+) (MNXM1) = 2-methylpropanal (MNXM5189) + CoA (MNXM727276) + NAD(+) (MNXM8)
Mass and charge balanced.
Compounds:
- NADH (MNXM10; chebi:57945), C21H27N7O14P2, charge -2, SMILES NC(=O)C1=CN([C@@H]2O[C@H](COP(=O)([O-])OP(=O)([O-])OC[C@H]3O[C@@H](N4C=NC5=C4N=CN=C5N)[C@H](O)[C@@H]3O)[C@@H](O)[C@H]2O)C=CC1
- 2-methylpropanoyl-CoA (MNXM1104531; chebi:57338), C25H38N7O17P3S, charge -4, SMILES CC(C)C(=O)SCCNC(=O)CCNC(=O)[C@H](O)C(C)(C)COP(=O)([O-])OP(=O)([O-])OC[C@H]1O[C@@H](N2C=NC3=C2N=CN=C3N)[C@H](O)[C@@H]1OP(=O)([O-])[O-]
- H(+) (MNXM1; mnx:PROTON), H, charge 1, SMILES [H+]
- 2-methylpropanal (MNXM5189; chebi:48943), C4H8O, charge 0, SMILES CC(C)C=O
- CoA (MNXM727276; chebi:57287), C21H32N7O16P3S, charge -4, SMILES CC(C)(COP(=O)([O-])OP(=O)([O-])OC[C@H]1O[C@@H](N2C=NC3=C2N=CN=C3N)[C@H](O)[C@@H]1OP(=O)([O-])[O-])[C@@H](O)C(=O)NCCC(=O)NCCS
- NAD(+) (MNXM8; chebi:57540), C21H26N7O14P2, charge -1, SMILES NC(=O)C1=CC=C[N+]([C@@H]2O[C@H](COP(=O)([O-])OP(=O)([O-])OC[C@H]3O[C@@H](N4C=NC5=C4N=CN=C5N)[C@H](O)[C@@H]3O)[C@@H](O)[C@H]2O)=C1
EC numbers: 1.2.1.10 (acetaldehyde dehydrogenase (acetylating))

The same reaction in each source database:
- MetaCyc RXN-13671: isobutanal + coenzyme A + NAD+ <=> isobutanoyl-CoA + NADH + H+
- Rhea 46004: 2-methylpropanal + NAD(+) + CoA = 2-methylpropanoyl-CoA + NADH + H(+)
- ModelSEED rxn42231: NAD + CoA + isobutanal = NADH + H+ + Isobutyryl-CoA
